Curated chemical-gene interactions, Comparative Toxicogenomics Database
Organism: Mus musculus

The compound results in increased phosphorylation of protein:
- Mapk1, Mapk3 (PMID 19837106)

The compound results in increased activity of protein:
- Gpr17 (PMID 18974869)

The compound results in increased expression of protein:
- Mmp9 (PMID 19837106)

Interactions in context:
- ALOX5 protein promotes the reaction [Ovalbumin results in increased abundance of the compound] (PMID 12794006)
- zileuton inhibits the reaction [ALOX5 protein promotes the reaction [Ovalbumin results in increased abundance of the compound]] (PMID 12794006)
- CYSLTR1 protein binds to and affects the susceptibility to the compound (PMID 11932261)
- Leukotriene C4 inhibits the reaction [the compound binds to CYSLTR1 protein] (PMID 11705452)
- the compound binds to and results in increased activity of CYSLTR1 protein (PMID 11705452, 15792791)
- [the compound binds to and results in increased activity of CYSLTR1 protein] which results in increased abundance of Calcium (PMID 11705452, 15792791)
- Leukotriene E4 inhibits the reaction [the compound binds to CYSLTR1 protein] (PMID 11705452)
- pranlukast inhibits the reaction [the compound binds to CYSLTR1 protein] (PMID 11705452)
- verlukast inhibits the reaction [the compound binds to CYSLTR1 protein] (PMID 11705452)
- zafirlukast inhibits the reaction [the compound binds to CYSLTR1 protein] (PMID 11705452)
- montelukast inhibits the reaction [the compound results in increased activity of GPR17 protein] (PMID 18974869)
- 2-(2-amino-3-methoxyphenyl)-4H-1-benzopyran-4-one inhibits the reaction [the compound results in increased expression of MMP9 protein] (PMID 19837106)
- SB 203580 inhibits the reaction [the compound results in increased expression of MMP9 protein] (PMID 19837106)
- PTGS1 gene mutant form promotes the reaction [Carbon Tetrachloride results in increased abundance of the compound] (PMID 25432964)

Effects on cell and tissue processes:
- the compound promotes the reaction [CYSLTR2 protein results in increased apoptotic process], in PC12 Cells (PMID 16756959)

Compound: Leukotriene D4 (MeSH D017998)
